Organism: Homo sapiens
Source: UniProt tissue, tissue

Members (3):
- NBAS, SSBP1, TMEM126A

Category: Retinal ganglion cells